Left side:
- hydroxylamine: CHEBI:15429; formula H3NO, charge 0; SMILES NO
- 2 x Fe(III)-[cytochrome c]: GENERIC:14399; reactive part Fe(3+) (CHEBI:29034)
Right side:
- nitroxyl: CHEBI:84879; formula HNO, charge 0; SMILES N=O
- 2 x Fe(II)-[cytochrome c]: GENERIC:10350; reactive part Fe(2+) (CHEBI:29033)
- 2 x H(+) [hydron]: CHEBI:15378; formula H, charge 1; SMILES [H+]
Reaction SMILES (left to right): NO.[Fe+3].[Fe+3]>>N=O.[Fe+2].[Fe+2].[H+].[H+]
Status: approved, chemically balanced.

Literature: PMID:853206, PMID:8920986, PMID:9082922

These participants make up RHEA:45040: hydroxylamine + 2 Fe(III)-[cytochrome c] = nitroxyl + 2 Fe(II)-[cytochrome c] + 2 H(+)
Cross-references: MetaCyc RXN-16318; KEGG R10913
Comment: RHEA:45040 part of RHEA:19969
